Pathway: GMP biosynthesis
Organism: Burkholderia ambifaria (strain MC40-6)

Class: Purine metabolism

Sub-pathway: GMP from XMP (L-Gln route)
Step 1 of 1: GMP synthase [glutamine-hydrolyzing], gene guaA (BamMC406_1891), UniProt B1YS44, EC 6.3.5.2
  XMP + L-glutamine + ATP + H2O = GMP + L-glutamate + AMP + diphosphate + 2 H(+) [RHEA:11680]
  Evidence for the pathway: by sequence model
